D-alanine degradation in Neisseria meningitidis serogroup C / serotype 2a (strain ATCC 700532 / DSM 15464 / FAM18)

Class: Amino-acid degradation

Sub-pathway: NH(3) and pyruvate from D-alanine
Step 1 of 1: D-amino acid dehydrogenase, gene dadA (NMC0166), UniProt A1KRK7, EC 1.4.99.-
  a D-alpha-amino acid + A + H2O = a 2-oxocarboxylate + AH2 + NH4(+) [RHEA:18125]
  Cofactors: FAD
